Organism: Pelodictyon phaeoclathratiforme (strain DSM 5477 / BU-1)

Sub-pathway: alpha-ribazole from 5,6-dimethylbenzimidazole
Step 1 of 2: Nicotinate-nucleotide--dimethylbenzimidazole phosphoribosyltransferase, gene cobT (Ppha_1294), UniProt B4SH92, EC 2.4.2.21
  5,6-dimethylbenzimidazole + nicotinate beta-D-ribonucleotide = alpha-ribazole 5'-phosphate + nicotinate + H(+) [RHEA:11196]
  Function: Catalyzes the synthesis of alpha-ribazole-5'-phosphate from nicotinate mononucleotide (NAMN) and 5,6-dimethylbenzimidazole (DMB).
  Evidence for the pathway: by sequence model

Pathway: alpha-ribazole biosynthesis (nucleoside biosynthesis) in Pelodictyon phaeoclathratiforme (strain DSM 5477 / BU-1).
